MNXR173197: D-xylose xylohydrolase

Reaction: alpha-D-xylose (MNXM146363) = H2O (WATER)
Not balanced or not checked.
EC numbers: 3.2.1.37 (xylan 1,4-beta-xylosidase)

The same reaction in each source database:
- ModelSEED rxn15193 (D-xylose xylohydrolase; R01433): alpha-D-Xylose = H2O
